YNCL0039W (SGD:S000006732)
GO-CAM causal activity model. Organism: Saccharomyces cerevisiae S288C.

Annotated activities:
- YNCL0039W acts in translational elongation [PMID 9023104]
- YNCL0039W has triplet codon-amino acid adaptor activity [PMID 9023104]
Other statements:
- YNCL0039W (located in cytosol) [PMID 9023104]